A KEGG ortholog group

## Pathways
* Two-component system (map02020)

## Functional classification
* KEGG Orthology (KO) > Brite Hierarchies > Protein families: signaling and cellular processes > Two-component system
* Two-component system > NtrC family > GlnL-GlnG (nitrogen regulation)

This ortholog is two-component system, NtrC family, nitrogen regulation response regulator GlnG.
KEGG ortholog K07712
Symbol: glnG, ntrC

## Genes in model organisms
* Escherichia coli K-12 MG1655: glnG
* Pseudomonas aeruginosa PAO1: ntrC

## Cross-references
* COG: COG2204
* GO: 0000156

## References
* Reitzer L. Nitrogen assimilation and global regulation in Escherichia coli. Annu Rev Microbiol 57:155-76 (2003) doi:10.1146/annurev.micro.57.030502.090820
